Curated chemical-gene interactions, Comparative Toxicogenomics Database
Organism: Sparus aurata

Interactions in context:
- the compound inhibits the reaction [Triiodothyronine binds to TTR protein] (PMID 17553549)

Compound: 2,2',4,4',5-brominated diphenyl ether (MeSH C477694)
